Relations of Homo sapiens PCSK4 in Comparative Toxicogenomics Database, through Pathway Commons

PCSK4 is affected by 17beta-estradiol [PMID 31614463]; 2,3,7,8-tetrachlorodibenzodioxine [PMID 21570461, 22298810, 26377647, 28922406]; aflatoxin B1 [PMID 22100608, 33354967]; benzo[a]pyrene [PMID 27901495]; copper(II) sulfate [PMID 19549813]; cyclosporin A [PMID 27989131]; diazinon [PMID 22964155]; kojic acid [PMID 16595896]; perfluorohexanesulfonic acid [PMID 25812627]; perfluorononanoic acid [PMID 25812627]; perfluorooctane-1-sulfonic acid [PMID 25812627]; perfluorooctanoic acid [PMID 25812627]; sunitinib [PMID 31533062]; valproic acid [PMID 29154799].